A KEGG ortholog group

Functional classification:
KEGG Orthology (KO) > Brite Hierarchies > RNA family > Non-coding RNAs
Non-coding RNAs > Small non-coding RNA > Micro RNA

Name of this ortholog: microRNA 371
KEGG ortholog K16998
Symbol: MIR371

Genes in model organisms:
Homo sapiens (human): MIR371B, MIR371A

References:
Rippe V et al. The two stem cell microRNA gene clusters C19MC and miR-371-3 are activated by specific chromosomal rearrangements in a subgroup of thyroid adenomas. PLoS One 5:e9485 (2010) PMID:20209130
